Other reactions (part 3 of 36)

ModelSEED model template for mycobacteria. Each reaction is followed by the functional roles that bring it into a model.

0.004866 Palmitoyllipoteichoic acid (n=24), linked, unsubstituted + 0.001122 Myristoyllipoteichoic acid (n=24), linked, unsubstituted + 0.001761 Stearoyllipoteichoic acid (n=24), linked, unsubstituted + 0.003687 Isoheptadecanoyllipoteichoic acid (n=24), linked, unsubstituted + 0.008667 Anteisoheptadecanoyllipoteichoic acid (n=24), linked, unsubstituted + 0.0005365 Isotetradecanoyllipoteichoic acid (n=24), linked, unsubstituted + 0.009356 Isopentadecanoyllipoteichoic acid (n=24), linked, unsubstituted + 0.01585 Anteisopentadecanoyllipoteichoic acid (n=24), linked, unsubstituted + 0.002264 Isohexadecanoyllipoteichoic acid (n=24), linked, unsubstituted + 0.002269 Palmitoyllipoteichoic acid (n=24), linked, glucose substituted + 0.0005201 Myristoyllipoteichoic acid (n=24), linked, glucose substituted + 0.0008257 Stearoyllipoteichoic acid (n=24), linked, glucose substituted + 0.001724 Isoheptadecanoyllipoteichoic acid (n=24), linked, glucose substituted + 0.004053 Anteisoheptadecanoyllipoteichoic acid (n=24), linked, glucose substituted + 0.0002488 Isotetradecanoyllipoteichoic acid (n=24), linked, glucose substituted + 0.00435 Isopentadecanoyllipoteichoic acid (n=24), linked, glucose substituted + 0.00737 Anteisopentadecanoyllipoteichoic acid (n=24), linked, glucose substituted + 0.001056 Isohexadecanoyllipoteichoic acid (n=24), linked, glucose substituted + 0.002032 Palmitoyllipoteichoic acid (n=24), linked, N-acetyl-D-glucosamine + 0.0004655 Myristoyllipoteichoic acid (n=24), linked, N-acetyl-D-glucosamine + 0.0007401 Stearoyllipoteichoic acid (n=24), linked, N-acetyl-D-glucosamine + 0.001545 Isoheptadecanoyllipoteichoic acid (n=24), linked, N-acetyl-D-glucosamine + 0.003631 Anteisoheptadecanoyllipoteichoic acid (n=24), linked, N-acetyl-D-glucosamine + 0.0002227 Isotetradecanoyllipoteichoic acid (n=24), linked, N-acetyl-D-glucosamine + 0.003895 Isopentadecanoyllipoteichoic acid (n=24), linked, N-acetyl-D-glucosamine + 0.006599 Anteisopentadecanoyllipoteichoic acid (n=24), linked, N-acetyl-D-glucosamine + 0.0009457 Isohexadecanoyllipoteichoic acid (n=24), linked, N-acetyl-D-glucosamine + 0.006441 Palmitoyllipoteichoic acid (n=24), linked, D-alanine substituted + 0.00148 Myristoyllipoteichoic acid (n=24), linked, D-alanine substituted + 0.002339 Stearoyllipoteichoic acid (n=24), linked, D-alanine substituted + 0.004889 Isoheptadecanoyllipoteichoic acid (n=24), linked, D-alanine substituted + 0.01149 Anteisoheptadecanoyllipoteichoic acid (n=24), linked, D-alanine substituted + 0.0007078 Isotetradecanoyllipoteichoic acid (n=24), linked, D-alanine substituted + 0.01236 Isopentadecanoyllipoteichoic acid (n=24), linked, D-alanine substituted + 0.02094 Anteisopentadecanoyllipoteichoic acid (n=24), linked, D-alanine substituted + 0.002997 Isohexadecanoyllipoteichoic acid (n=24), linked, D-alanine substituted <=> Lipoteichoic acid content (rxn10200; gapfilling)
H2O + 1,2-diisoheptadecanoyl-sn-glycerol 3-phosphate <=> Phosphate + H+ + 1,2-Diisoheptadecanoyl-sn-glycerol (rxn10238; gapfilling)
H2O + 1,2-dianteisoheptadecanoyl-sn-glycerol 3-phosphate <=> Phosphate + H+ + 1,2-Dianteisoheptadecanoyl-sn-glycerol (rxn10239; gapfilling)
H2O + 1,2-diisotetradecanoyl-sn-glycerol 3-phosphate <=> Phosphate + H+ + 1,2-Diisotetradecanoyl-sn-glycerol (rxn10240; gapfilling)
H2O + 1,2-diisopentadecanoyl-sn-glycerol 3-phosphate <=> Phosphate + H+ + 1,2-Diisopentadecanoyl-sn-glycerol (rxn10241; gapfilling)
H2O + 1,2-dianteisopentadecanoyl-sn-glycerol 3-phosphate <=> Phosphate + H+ + 1,2-Dianteisopentadecanoyl-sn-glycerol (rxn10242; gapfilling)
H2O + 1,2-diisohexadecanoyl-sn-glycerol 3-phosphate <=> Phosphate + H+ + 1,2-Diisohexadecanoyl-sn-glycerol (rxn10243; gapfilling)
UDP-glucose + Diglucosyl-1,2 dipalmitoylglycerol <=> UDP + H+ + Triglucosyl-1,2 dipalmitoylglycerol (rxn10244; gapfilling)
UDP-glucose + Diglucosyl-1,2 dimyristoylglycerol <=> UDP + H+ + Triglucosyl-1,2 dimyristoylglycerol (rxn10245; gapfilling)
UDP-glucose + Diglucosyl-1,2 distearoylglycerol <=> UDP + H+ + Triglucosyl-1,2 distearoylglycerol (rxn10246; gapfilling)
UDP-glucose + Diglucosyl-1,2 diisoheptadecanoylglycerol <=> UDP + H+ + Triglucosyl-1,2 diisoheptadecanoylglycerol (rxn10247; gapfilling)
UDP-glucose + Diglucosyl-1,2 dianteisoheptadecanoylglycerol <=> UDP + H+ + Triglucosyl-1,2 dianteisoheptadecanoylglycerol (rxn10248; gapfilling)
UDP-glucose + Diglucosyl-1,2 diisotetradecanoylglycerol <=> UDP + H+ + Triglucosyl-1,2 diisotetradecanoylglycerol (rxn10249; gapfilling)
UDP-glucose + Diglucosyl-1,2 diisopentadecanoylglycerol <=> UDP + H+ + Triglucosyl-1,2 diisopentadecanoylglycerol (rxn10250; gapfilling)
UDP-glucose + Diglucosyl-1,2 dianteisopentadecanoylglycerol <=> UDP + H+ + Triglucosyl-1,2 dianteisopentadecanoylglycerol (rxn10251; gapfilling)
UDP-glucose + Diglucosyl-1,2 diisohexadecanoylglycerol <=> UDP + H+ + Triglucosyl-1,2 diisohexadecanoylglycerol (rxn10252; gapfilling)
ATP + CoA + H+ + fa1 <=> PPi + AMP + Iso-C14:0 CoA (rxn10404; gapfilling)
ATP + CoA + H+ + fa4 <=> PPi + AMP + Anteiso-C15:0 CoA (rxn10405; gapfilling)
ATP + CoA + H+ + fa3 <=> PPi + AMP + Iso-C15:0 CoA (rxn10406; gapfilling)
ATP + CoA + H+ + fa6 <=> PPi + AMP + Iso-C16:0 CoA (rxn10407; gapfilling)
ATP + CoA + H+ + fa12 <=> PPi + AMP + Anteiso-C17:0 CoA (rxn10408; gapfilling)
ATP + CoA + H+ + fa11 <=> PPi + AMP + Iso-C17:0 CoA (rxn10409; gapfilling)
4-ketofructose 1,6-bisphosphate <=> Phosphate + 4,5-diketo-6-deoxyfructose 1-phosphate (rxn10422; gapfilling)
H2O + N-Acetyl-D-glucosaminyl archaetidylinositol <=> Acetate + glucosaminyl archaetidyl-myo-inositol (rxn10431; gapfilling)
NAD + (S)-2-Hydroxyglutarate <=> NADH + 2-Oxoglutarate + H+ (rxn10432; conditional)
  requires: phosphoglycerate dehydrogenase (EC 1.1.1.95)
ATP + 1-Aminopropan-2-ol <=> ADP + H+ + (R)-1-Aminopropan-2-yl phosphate (rxn10439; gapfilling)
8 NADPH + 8 H+ + 2,3-di-O-geranyl-sn-glycero-1-phospho-myo-inositol <=> 8 NADP + 2,3-O-phytanyl-sn-glycero-1-phospho-myo-inositol (rxn10442; gapfilling)
8 NADPH + 8 H+ + 2,3-di-O-geranylgeranyl-sn-glyceroserine <=> 8 NADP + 2,3-O-phytanyl-sn-glycero-1-phosphoserine (rxn10444; gapfilling)
H2O + NAD + 3,7-dideoxy-D-threo-hepto-2-amino-6-ulosonate <=> NADH + NH3 + H+ + 3,7-dideoxy-D-threo-hepto-2,6-diulosonate (rxn10501; gapfilling)
NADH + 2 H+ + coenzyme F390 precursor 1 <=> NAD + coenzyme F430 precursor 2 (rxn10509; gapfilling)
ATP + 7,8-dihydropterin-6-ylmethyl-1-(4-aminophenyl)-1-deoxy-5-[1-A-D-ribofuranosyl 5'-phosphate]-D-ribitol <=> ADP + 7,8-dihydropterin-6-ylmethyl-1-(4-aminophenyl)-1-deoxy-5-[1-A-D-ribofuranosyl 5'-diphosphate]-D-ribitol (rxn10547; gapfilling)
S-Adenosyl-L-methionine + didemethylated 7,8-dihydromethanopterin <=> S-Adenosyl-homocysteine + H+ + monomethylated 7,8-dihydromethanoterin (rxn10550; gapfilling)
7 NADPH + 7 H+ + 2-O-(3'hydroxy)geranyl-3-O-geranyl-sn-glycero-1-phospho-myo-inositol <=> 7 NADP + 2-O-(3'-hydroxyl)phytanyl-3-O-phytanyl-sn-glycero-1-phospho-myo-inositol (rxn10555; gapfilling)
7 NADPH + 7 H+ + 2-O-(3'-hydroxy)geranyl-3-O-geranyl-sn-glyceroserine <=> 7 NADP + 2-O-(3'-hydroxy)phytanyl-3-O-phytanyl-sn-glycero-l-phosphoserine (rxn10556; gapfilling)
H2O + L-sulfolactyl phosphate <=> Phosphate + L-sulfolactate (rxn10592; gapfilling)
H2O + N1-(5-Phospho-alpha-D-ribosyl)-5-hydroxybenzimidazole <=> Phosphate + N1-(alpha-D-ribosyl)-5-hydroxybenzimidazole (rxn10597; gapfilling)
Co2+ + Precorrin 2 <=> 5 H+ + Cobalt-precorrin 2 (rxn10600; gapfilling)
NAD + (-)threo-iso(homo)2citrate <=> NADH + CO2 + 2-oxoheptanedioic acid (rxn10610; gapfilling)
NAD + (-)threo-iso(homo)3citrate <=> NADH + CO2 + 2-oxooctanedioic acid (rxn10611; gapfilling)
NAD + Precorrin 2 <=> NADH + 2 H+ + sirohydrochlorin 2 (rxn10621; gapfilling)
S-Adenosyl-L-methionine + cyclopropanated alpha meroacid ACP (1 cyclopropane ring) <=> S-Adenosyl-homocysteine + H+ + cyclopropanated alpha meroacid ACP (2 cyclopropane rings) (rxn10641; gapfilling)
H2O + S-Adenosyl-L-methionine + methoxy meroacid ACP <=> S-Adenosyl-homocysteine + H+ + methyl hydroxy methoxy meroacid ACP (rxn10649; gapfilling)
S-Adenosyl-L-methionine + methyl hydroxy keto meroacid ACP (1 cyclopropane ring) <=> S-Adenosyl-homocysteine + H+ + cyclopropanated methyl hydroxy keto meroacid ACP (1 cyclopropane ring) (rxn10660; gapfilling)
S-Adenosyl-L-methionine + methoxy meroacid ACP <=> S-Adenosyl-homocysteine + H+ + cyclopropanated methoxy-meroacid ACP (1 cyclopropane ring) (rxn10662; gapfilling)
S-Adenosyl-L-methionine + cyclopropanated keto-meroacid ACP (1 cyclopropane ring) <=> S-Adenosyl-homocysteine + H+ + cyclopropanated keto-meroacid ACP (2 cyclopropane rings) (rxn10668; gapfilling)
5-phosphoarabinose pyrophosphate <=> 2 H+ + PRPP (rxn10693; gapfilling)
2 NADPH + 3 H+ + D-methylmalonyl-CoA + penta-methyl hexacosanoate <=> H2O + 2 NADP + CoA + CO2 + hexa-methyl octacosanoate (rxn10702; gapfilling)
ATP + CoA + H+ + phenol palmitic acid <=> PPi + AMP + phenol palmitic coenzyme A (rxn10709; gapfilling)
2 NADPH + 3 H+ + D-methylmalonyl-CoA + methyl arachidic acid <=> H2O + 2 NADP + CoA + CO2 + di-methyl behenic acid (rxn10722; gapfilling)
10 NADPH + 14 H+ + 2 Malonyl-CoA + 2 D-methylmalonyl-CoA + eicosanoyl-ACP <=> 5 H2O + 10 NADP + 4 CoA + 2 CO2 + phthiocerol precursor bound ACP (rxn10723; gapfilling)
2 NADPH + 3 H+ + D-methylmalonyl-CoA + tri-methyl hexacosanoate <=> H2O + 2 NADP + CoA + CO2 + tetra-methyl octacosanoate (rxn10738; gapfilling)
2 NADPH + 3 H+ + D-methylmalonyl-CoA + tetra-methyl hexacosanoate <=> H2O + 2 NADP + CoA + CO2 + penta-methyl octacosanoate (rxn10755; gapfilling)
NADPH + O2 + H+ + UDP-MurNAc <=> H2O + NADP + UDP-N-glycolylmuramate (rxn10761; gapfilling)
ATP + CoA + Formate <=> PPi + AMP + Formyl-CoA (rxn10804; gapfilling)
NAD + mycothiol conjugated methanol <=> NADH + H+ + mycothiol conjugated aldehyde (rxn10805; gapfilling)
H2O + bimane conjugated mycothiol (mtb) <=> acetyl-cystine-bimane + 1D-myo-inositol 2-deoxy-D-glucopyranoside (rxn10809; gapfilling)
Maltoheptaose <=> maltooligosyltrehalose (rxn10815; gapfilling)
2 O2 + phthiocol (reduced) <=> 3 H+ + 2 O2- + phthiocol (oxidized) (rxn10843; gapfilling)
2 NADH + 3 H+ + 1-4-Dihydroxy-2-naphthoate <=> 2 H2O + 2 NAD + Menadione (rxn10844; gapfilling)
S-Adenosyl-L-methionine + 2-Demethylmenaquinone6 <=> S-Adenosyl-homocysteine + H+ + Menaquinone6 (rxn10845; gapfilling)
NAD + phthiocol (reduced) <=> NADH + 2 H+ + phthiocol (oxidized) (rxn10847; gapfilling)
2 NADPH + 3 H+ + 1-4-Dihydroxy-2-naphthoate <=> 2 H2O + 2 NADP + Menadione (rxn10848; gapfilling)
NADP + phthiocol (reduced) <=> NADPH + 2 H+ + phthiocol (oxidized) (rxn10850; gapfilling)
H2O + NADP + Octopine <=> NADPH + Pyruvate + L-Arginine + H+ (rxn10869; gapfilling)
(nothing) <=> (nothing) (rxn11291; gapfilling)
H2O + Xylobiose <=> 2 Xylose (rxn11293; gapfilling)
H2O + M_Crotonyl_Coa <=> M_3_Hydroxybutyryl_CoA (rxn11380; gapfilling)
H2O + cDPG <=> 2 H+ + DPG (rxn11411; gapfilling)
S-Adenosyl-L-methionine + tRNA uridine <=> S-Adenosyl-homocysteine + tRNA containing thymine (rxn11547; gapfilling)
S-Adenosyl-L-methionine + tRNA guanine <=> S-Adenosyl-homocysteine + H+ + tRNA containing N1-methylguanine (rxn11548; conditional)
S-Adenosyl-L-methionine + tRNA guanine <=> S-Adenosyl-homocysteine + H+ + tRNA containing N2-methylguanine (rxn11549; conditional)
S-Adenosyl-L-methionine + tRNA guanine <=> S-Adenosyl-homocysteine + tRNA containing N7-methylguanine (rxn11550; conditional)
S-Adenosyl-L-methionine + tRNA guanine <=> S-Adenosyl-homocysteine + H+ + tRNA containing 2'-O-methylguanosine (rxn11564; conditional)
NAD + D-Apiitol <=> NADH + H+ + D-Apiose (rxn11570; conditional)
  requires: apiose 1-reductase (EC 1.1.1.114)
H2O + Aryl dialkyl phosphate <=> H+ + Phenol + Dialkyl phosphate (rxn11584; conditional)
S-Adenosyl-L-methionine + N-Benzoyl-4-hydroxyanthranilate <=> S-Adenosyl-homocysteine + H+ + N-Benzoyl-4-methoxyanthranilate (rxn11606; gapfilling)
H2O2 + 1,2-Bis(3,4-dimethoxyphenyl)propane-1,3-diol <=> H2O + Veratraldehyde + 1-(3,4-Dimethoxyphenyl)ethane-1,2-diol (rxn11608; conditional)
  requires: lignin peroxidase (EC 1.11.1.14)
NADPH + O2 + H+ + 5-Cholestene <=> H2O + NADP + 5,6alpha-Epoxy-5alpha-cholestane (rxn11621; conditional)
NAD + 4-(Phosphonooxy)-threonine <=> NADH + CO2 + 3-Amino-2-oxopropyl phosphate (rxn11663; conditional)
  requires: 4-hydroxythreonine-4-phosphate dehydrogenase (EC 1.1.1.262)
NADPH + O2 + 2 H+ + N-Hydroxy-L-tyrosine <=> 2 H2O + NADP + CO2 + (Z)-4-Hydroxyphenylacetaldehyde-oxime (rxn11673; conditional)
3 O2 + 6-(2-Amino-2-carboxyethyl)-7,8-dioxo-1,2,3,4,7,8-hexahydroquinoline- 2,4-dicarboxylate <=> 2 H2O + 2 H2O2 + H+ + Pyrroloquinoline-quinone (rxn11680; conditional)
NADP + 1,5-Anhydro-D-mannitol <=> NADPH + H+ + 1,5-Anhydro-D-fructose (rxn11728; conditional)
  requires: 1,5-anhydro-D-fructose reductase (1,5-anhydro-D-mannitol-forming) (EC 1.1.1.292)
D-Allothreonine <=> Glycine + Acetaldehyde (rxn11730; conditional)
NAD + 2-Hydroxyglutarate <=> NADH + 2-Oxoglutarate + H+ (rxn11732; conditional)
  requires: phosphoglycerate dehydrogenase (EC 1.1.1.95)
2 NADP + Tetrahydrobiopterin <=> 2 NADPH + 2 H+ + 6-Pyruvoyltetrahydropterin (rxn11742; conditional)
  requires: sepiapterin reductase (EC 1.1.1.153)
S-Adenosyl-L-methionine + Mercaptopurine <=> S-Adenosyl-homocysteine + H+ + 6-Methylmercaptopurine (rxn11764; gapfilling)
UDP-glucose + N6-Alkylaminopurine <=> UDP + H+ + N6-Alkylaminopurine-9-beta-D-glucoside (rxn11880; conditional)
S-Adenosyl-L-methionine + tRNA UpsiC <=> S-Adenosyl-homocysteine + H+ + tRNA TpsiC (rxn11951; conditional)
H2O + Glycerol 1,2-cyclic phosphate <=> H+ + DL-Glyceryl 1-phosphate (rxn11961; conditional)
H2O + Plasmenylcholine <=> Carboxylic acid + 1-Alkenylglycerophosphocholine (rxn11977; conditional)
NTP + beta-L-Aldose 1-phosphate <=> PPi + H+ + NDP-hexose (rxn11979; conditional)
H+ + 3-Carbamoyl-2-phenylpropionaldehyde <=> CO2 + NH3 + Atropaldehyde (rxn12036; gapfilling)
S-Adenosyl-L-methionine + Anhalonidine <=> S-Adenosyl-homocysteine + H+ + Anhalonine (rxn12092; conditional)
UDP-glucose + Sinapate <=> UDP + H+ + 4-O-beta-D-Glucosyl-sinapate (rxn12174; conditional)
NAD + D-Gulitol <=> NADH + H+ + L-Fructose (rxn12177; conditional)
  requires: D-iditol 2-dehydrogenase (EC 1.1.1.15)
S-Adenosyl-L-methionine + N-Methylserotonin <=> S-Adenosyl-homocysteine + H+ + Bufotenin (rxn12178; conditional)
  requires: amine N-methyltransferase (EC 2.1.1.49)
O2 + 2 2-Octaprenylphenol <=> 2 2-Octaprenyl-6-hydroxyphenol (rxn12225; gapfilling)
ATP + CoA + H+ + Dihydrocaffeic acid <=> PPi + AMP + 3,4-dihydroxyphenylpropionyl-coa (rxn12227; gapfilling)
H2O + propane nitrile <=> propane amide (rxn12231; gapfilling)
NADH + O2 + H+ + Octane <=> H2O + NAD + 1-Octanol (rxn12233; gapfilling)
H2O + 4-hydroxybenzylacetate <=> Acetate + H+ + 4-Hydroxy-benzylalcohol (rxn12238; gapfilling)
4-hydroxyphenyl-beta-hydroxypropionyl-coa <=> Acetyl-CoA + H+ + p-Hydroxybenzaldehyde (rxn12248; gapfilling)
NAD + 3-Hydroxystearoyl-CoA <=> NADH + H+ + 3-Oxostearoyl-CoA (rxn12277; gapfilling)
0.5 O2 + 2-Nitropropane <=> Nitrite + Acetone (rxn12295; gapfilling)
H2O + ethylsalicylate <=> H+ + Ethanol + SALC (rxn12297; gapfilling)
H2O + ATP + CO2 + AIR <=> ADP + Phosphate + 3 H+ + 5-phosphoribosyl-5-carboxyaminoimidazole (rxn12362; gapfilling)
H+ + cis,cis-Muconate <=> mucolactone (rxn12678; gapfilling)
2 GSH + S-sulfocysteine <=> Sulfite + L-Cysteine + Oxidized glutathione (rxn12682; gapfilling)
4-oxalomesaconate (keto form) <=> 4-Carboxy-2-hydroxyhexa-2,4-dienedioate (rxn12709; gapfilling)
C10:0-Medium-chain length Polyhydroxyalkanoate. + C12:0-Medium-chain length Polyhydroxyalkanoate. + C6:0-Medium-chain length Polyhydroxyalkanoate + C8:0-Medium-chain length Polyhydroxyalkanoate. <=> Medium-chain length Polyhydroxyalkanoate (Total) (rxn12766; gapfilling)
H2O + NAD + m-Tolualdehyde <=> NADH + 2 H+ + m-toluate (rxn12781; gapfilling)
H2O + NAD + p-Tolualdehyde <=> NADH + 2 H+ + Toluate (rxn12782; gapfilling)
H2O + 1-Phosphatidyl-1D-myo-inositol 3,5-bisphosphate <=> Phosphate + 1-Phosphatidyl-1D-myo-inositol 3-phosphate (rxn12947; gapfilling)
UDP-glucose + 1,3-beta-D-Glucan(n-1) <=> UDP + 1,3-beta-Glucan (rxn12948; gapfilling)
H2O + D-Glucosamine1-phosphate <=> NH3 + D-fructose-6-phosphate (rxn13141; gapfilling)
NADPH + O2 + H+ + L-Kynurenine <=> H2O + NADP + 3-Hydroxykynurenine (rxn13171; gapfilling)
S-Adenosyl-L-methionine + trans-Aconitate <=> S-Adenosyl-homocysteine + E-3-carboxyl-2-pentenedioate 5-methyl ester (rxn13218; gapfilling)
3 NADH + 3 O2 + 2 H+ + Lanosterol <=> 4 H2O + 3 NAD + Formate + 4,4-dimethylcholesta-8,14,24-trienol (rxn13341; gapfilling)
NADP + Precorrin 2 <=> NADPH + 2 H+ + Sirohydrochlorin (rxn13395; gapfilling)
2 NADH + O2 + 2 H+ <=> 2 H2O + 2 NAD (rxn13771; gapfilling)
H2O + 2-amino-2-deoxyisochorismic acid <=> Pyruvate + trans-2,3-dihydro-3-hydroxyanthranilic acid (rxn13823; gapfilling)
CoA + (R)-3-Hydroxydecanoyl-[acyl-carrier protein] <=> (S)-Hydroxydecanoyl-CoA + ACP (rxn13902; gapfilling)
NADPH + H+ + trans,trans-2,3,4,5-tetradehydroacyl-CoA (C8) <=> NADP + Trans-2,3-didehydroacyl-CoA (C8) (rxn13909; gapfilling)
UDP-N-acetyl-D-mannosamine (2NAc3N) acid <=> UDP-N-acetyl-D-mannosamine (2NAc(CH3C=NH)) acid (rxn13926; gapfilling)
2 Melitose <=> Sucrose + 3F-alpha-D-Galactosylraffinose (rxn13958; conditional)
H2O + S-Alkyl-thiohydroximate <=> NH3 + Pyruvate + Thiohydroximate (rxn13991; gapfilling)
(nothing) <=> (nothing) (rxn14003; conditional)
(nothing) <=> (nothing) (rxn14003; gapfilling)
(nothing) <=> (nothing) (rxn14003; gapfilling)
(nothing) <=> (nothing) (rxn14003; gapfilling)
(nothing) <=> (nothing) (rxn14003; gapfilling)
(nothing) <=> (nothing) (rxn14003; gapfilling)
(nothing) <=> (nothing) (rxn14003; gapfilling)
(nothing) <=> (nothing) (rxn14003; gapfilling)
NADP + 7alpha,12alpha-Dihydroxy-5beta-cholestan-3-one <=> NADPH + H+ + 4-Cholesten-7alpha,12alpha-diol-3-one (rxn14092; gapfilling)
NADPH + H+ + Dihydrogeranylgeranyl diphosphate <=> NADP + Tetrahydrogeranylgeranyl diphosphate (rxn14094; conditional)
NAD + Aromatic primary alcohol <=> NADH + H+ + Aromatic aldehyde (rxn14095; gapfilling)
NH3 + beta-Alanine <=> 2 H2O + 3-Aminopropiononitrile (rxn14106; gapfilling)
2-Alkylmalic acid <=> 3-Alkylmalic acid (rxn14137; conditional)
O2 + 8'-apo-beta-Carotenol <=> 14'-apo-beta-Carotenal + 7-Hydroxy-6-methylhepta-3,5-dienal (rxn14139; conditional)
NADP + D-Threitol <=> NADPH + H+ + D-Erythrulose (rxn14150; conditional)
  requires: erythrulose reductase (EC 1.1.1.162)
NADPH + O2 + H+ + Flavaprenin <=> H2O + NADP + Leachianone G (rxn14186; conditional)
NADPH + 2 H+ + Quinidinone <=> NADP + Quinidine (rxn14213; gapfilling)
ATP + 2-Deoxy-D-ribosyl-base <=> ADP + H+ + Deoxynucleoside 5'-phosphate (rxn14218; gapfilling)
H2O + beta-D-Mannoside <=> D-Mannose + ROH (rxn14256; conditional)
  requires: beta-mannosidase (EC 3.2.1.25)
NAD + Menth-8-en-2-ol <=> NADH + H+ + Menth-8-en-2-one (rxn14267; conditional)
  requires: dihydrocarveol dehydrogenase (EC 1.1.1.296)
2 NADPH + O2 + 3 H+ + 2-Nitrophenol <=> H2O + 2 NADP + Nitrite + Catechol (rxn14269; conditional)
NADP + Aromatic primary alcohol <=> NADPH + H+ + Aromatic aldehyde (rxn14280; gapfilling)
PPi + 2,4-Dioxotetrahydropyrimidine D-ribonucleotide <=> PRPP + Hydrouracil (rxn14288; gapfilling)
H2O + N-Acetylmuramoyl-Ala <=> L-Alanine + N-Acetylmuramate (rxn14346; gapfilling)
NAD + Menth-8-ene-1,2-diol <=> NADH + H+ + 1-Hydroxymenth-8-en-2-one (rxn14363; conditional)
  requires: limonene-1,2-diol dehydrogenase (EC 1.1.1.297)
O2 + R-CHOH-R' <=> H2O2 + R-CO-R' (rxn14369; gapfilling)
NADP + 5beta-Pregnane-11beta,21-diol-3,20-dione <=> NADPH + H+ + Corticosterone (rxn14379; conditional)
NAD + R-CHOH-R' <=> NADH + H+ + R-CO-R' (rxn14386; gapfilling)
ATP + H+ + NMP <=> ADP + NDP (rxn14391; gapfilling)
H2O + 7-Isopropyl-4-methyloxepan-2-one <=> H+ + 6-Hydroxy-3,7-dimethyloctanoate (rxn14397; conditional)
NADPH + 2 H+ + Cinchoninone <=> NADP + Cinchonidine (rxn14398; gapfilling)
H2O + N-Acyl-L-homoserine lactone <=> H+ + N-Acyl-L-homoserine (rxn14399; conditional)
H2O + (Phosphate)n <=> 2 Oligophosphate (rxn15000; gapfilling)
(S)-Benzoin <=> 2 Benzaldehyde (rxn15008; gapfilling)
(R)-Benzoin <=> 2 Benzaldehyde (rxn15009; gapfilling)
L-Arginyl-protein => L-Arginyl-tRNA (rxn15016; gapfilling)
S-Adenosyl-L-methionine <=> 5-Methylthioadenosine + L-Homoserine lactone (rxn15017; gapfilling)
H2O + H+ + L-2,3-Diaminopropionate => 2 NH3 + Pyruvate (rxn15019; gapfilling)
(S,S)-Tartaric acid => H2O + Oxaloacetate (rxn15040; gapfilling)
Deoxynucleoside triphosphate <=> PPi + DNA (rxn15041; gapfilling)
PPi + AMP + DNA => ATP + DNA 5'-phosphate (rxn15042; gapfilling)
AMP + Nicotinamide ribonucleotide + DNA => NAD + DNA 5'-phosphate (rxn15043; gapfilling)
H2O + D-Glucose 6-sulfate => Sulfate + H+ + alpha-D-Glucose (rxn15050; gapfilling)
Phosphate + Laminariaceae => Glucose-1-phosphate + beta-D-Glucose (rxn15100; gapfilling)
Phosphate + Laminariaceae => Glucose-1-phosphate + alpha-D-Glucose (rxn15101; gapfilling)
H2O + N4-(Acetyl-beta-D-glucosaminyl)asparagine <=> L-Asparagine + N-Acetyl-beta-D-glucosamine (rxn15163; gapfilling)
ATP + alpha-Cellobiose => ADP + H+ + cellobiose 6-phoshate (rxn15195; gapfilling)
ATP + beta-Cellobiose => ADP + H+ + cellobiose 6-phoshate (rxn15196; gapfilling)
O2 + alpha-Cellobiose => H2O2 + Cellobiose-1,5-lactone (rxn15197; gapfilling)
O2 + beta-Cellobiose => H2O2 + Cellobiose-1,5-lactone (rxn15198; gapfilling)
alpha-Cellobiose <=> D-Glucosyl-D-mannose (rxn15205; gapfilling)
beta-Cellobiose <=> D-Glucosyl-D-mannose (rxn15206; gapfilling)
H2O + alpha-D-Glucuronoside => Alcohol + beta-D-Glucuronic acid (rxn15211; gapfilling)
H2O + D-Glucurono-6,2-lactone => H+ + beta-D-Glucuronic acid (rxn15215; gapfilling)
H2O + beta-L-Arabinoside => Alcohol + beta-L-Arabinose (rxn15242; gapfilling)
H2O + beta-L-Arabinoside => Alcohol + alpha-L-Arabinose (rxn15243; gapfilling)
H2O + N-Acetyl-O-acetylneuraminate <=> Acetate + H+ + N-Acetyl-alpha-neuraminate (rxn15264; gapfilling)
H2O + N-Acetyl-O-acetylneuraminate <=> Acetate + H+ + N-Acetyl-beta-neuraminate (rxn15265; gapfilling)
H2O + D-Galacturonolactone => H+ + galacturonate (rxn15294; gapfilling)
H2O + Pyrimidine 5'-nucleotide => H+ + Pyrimidine + alpha-D-Ribose 5-phosphate (rxn15312; gapfilling)
H2O + N-D-Ribosylpyrimidine => H+ + Pyrimidine + beta-D-Ribofuranose (rxn15313; gapfilling)
NAD + (S)-Propane-1,2-diol <=> NADH + H+ + L-Lactaldehyde (rxn15317; gapfilling)
H2O + Nebularine <=> Purine + beta-D-Ribofuranose (rxn15319; gapfilling)
NADP + (S)-Propane-1,2-diol <=> NADPH + H+ + L-Lactaldehyde (rxn15345; gapfilling)
H2O + (Phosphate)n <=> Phosphate (rxn15388; gapfilling)
(-)-Sympatol => Methanamine + 4-Hydroxyphenylacetaldehyde (rxn15403; gapfilling)
ATP + beta-D-Sedoheptulose => ADP + H+ + Sedoheptulose 1-phosphate (rxn15430; gapfilling)
H2O + 1-Methyladenosine <=> 1-Methyladenine + beta-D-Ribofuranose (rxn15433; gapfilling)
H2O + Glycoprotein N-acetyl-D-glucosaminyl-phospho-D-mannose => H+ + N-Acetyl-beta-D-glucosamine + Glycoprotein phospho-D-mannose (rxn15458; gapfilling)
NADP + (R)-2,3-Dihydroxy-3-methylbutanoate <=> NADPH + H+ + (S)-2-Acetolactate (rxn15466; gapfilling)
H2O + Protein alpha-D-glucosyl-1,2-beta-D-galactosyl-L-hydroxylysine => beta-D-Glucose + Protein beta-D-galactosyl-L-hydroxylysine (rxn15473; gapfilling)
H2O + Protein alpha-D-glucosyl-1,2-beta-D-galactosyl-L-hydroxylysine => Protein beta-D-galactosyl-L-hydroxylysine + alpha-D-Glucose (rxn15474; gapfilling)
H2O + 3-D-Glucuronosyl-N2,6-disulfo-beta-D-glucosamine => N2,6-Disulfo-D-glucosamine + beta-D-Glucuronic acid (rxn15475; gapfilling)
H2O + CPD-19631 => beta D-Galactose + GA2 (rxn15513; gapfilling)
H2O + CPD-19631 => alpha-D-Galactose + GA2 (rxn15514; gapfilling)
H2O + Lacto-N-tetraose => beta-Lactose + Lacto-N-biose (rxn15525; gapfilling)
ATP + Calmodulin + Ubiquitin <=> PPi + AMP + (Ubiquitin)n-calmodulin (rxn15531; gapfilling)
H+ + L-methylmalonyl-CoA => CO2 + Propionyl-CoA (rxn15539; gapfilling)
H2O + Ethylenzene <=> 2 H+ + (S)-1-Phenylethanol (rxn15540; gapfilling)
UDP-glucose <=> UDP + Cellulose (rxn15557; gapfilling)
UDP-glucose <=> UDP + 1,3-alpha-D-Glucan (rxn15561; gapfilling)
UDP-glucose <=> UDP + Amylose (rxn15564; gapfilling)
H2O + Cellotriose => CELB + beta-D-Glucose (rxn15586; gapfilling)
H2O + Cellotriose => CELB + alpha-D-Glucose (rxn15587; gapfilling)
H2O + Amidines <=> NH3 + 2 Amide (rxn15589; gapfilling)
H2O + Cyclomaltodextrin <=> Amylose (rxn15592; gapfilling)
Phosphate + 2-alpha-D-Glucosyl-D-glucose => beta-D-Glucose + beta-D-Glucose 1-phosphate (rxn15664; gapfilling)
Phosphate + 2-alpha-D-Glucosyl-D-glucose => beta-D-Glucose 1-phosphate + alpha-D-Glucose (rxn15665; gapfilling)
NADPH + O2 + H+ + 4-Dimethylallylglycinol <=> 2 H2O + NADP + C15601 (rxn15673; gapfilling)
1-Methylpyrrolinium => (-)-Hygrine (rxn15734; gapfilling)
Elaeagnine => Tryptamine (rxn15739; gapfilling)
Corynantheal <=> 3 H+ + Cinchonidinone (rxn15747; gapfilling)
Futalosine => Chorismate (rxn15753; gapfilling)
dTDP 1-ester with (6S)-5,6-dihydro-4-hydroxy-6-methyl-5-oxo-2H-pyran <=> dTDP-3,4-dioxo-2,6-dideoxy-L-glucose (rxn15756; gapfilling)
H2O + beta-D-Mannoside => ROH + alpha-D-Mannose (rxn15766; gapfilling)
H2O + beta-D-Mannoside => beta-D-Mannose + ROH (rxn15767; gapfilling)
ATP + N-Acetyl-D-hexosamine => ADP + H+ + N-Acetyl-alpha-D-glucosamine 1-phosphate (rxn15880; gapfilling)
H2O + Pheophorbide a <=> H+ + Methanol + C-132-Carboxypyropheophorbide a (rxn15884; gapfilling)
H2O + O2 + N8-Acetylspermidine => H2O2 + 1,3-Propanediamine + N4-Acetylaminobutanal (rxn15945; gapfilling)
CoM + HTP => 2 H+ + CoM-S-S-CoB (rxn15959; gapfilling)
Formate => CO2 + H+ (rxn15960; gapfilling)
2-Oxo-4-hydroxy-5-aminovalerate => NH3 + 2,5-Dioxopentanoate (rxn16113; gapfilling)
H+ + (S)-Hydroxynitrile <=> HCN + RCHO (rxn16200; gapfilling)
Landomycin E => Landomycin J (rxn16201; gapfilling)
NAD + ACP + Long-chain aldehyde <=> NADH + H+ + Acyl-[acyl-carrier protein] (rxn16326; gapfilling)
NADP + ACP + Long-chain aldehyde <=> NADPH + H+ + Acyl-[acyl-carrier protein] (rxn16327; gapfilling)
H2O + O2 + Saccharopine => L-Glutamate + H2O2 + Allysine (rxn16337; gapfilling)
H+ + Carboxybiotinyl-[protein] => CO2 + Biotinyl-[protein] (rxn16351; gapfilling)
H2O + Ciratin => Hesperetin + Rutinose (rxn16376; gapfilling)
H2O + Angiotonin <=> L-Phenylalanine + Angiotensin (1-7) (rxn16377; gapfilling)
H2O + Anandamide <=> Aminoethanol + Arachidonate (rxn16378; gapfilling)
H2O + Oleamide => NH3 + Oleate (rxn16379; gapfilling)
H2O + CDPcholine => CMP + 2 H+ + Phosphocholine (rxn16380; gapfilling)
NAD + D-Arabinitol 1-phosphate <=> NADH + H+ + D-Xylulose5-phosphate (rxn16386; gapfilling)
NADP + Germacra-1(10),4,11(13)-trien-12-ol <=> NADPH + H+ + Germacra-1(10),4,11(13)-trien-12-al (rxn16388; gapfilling)
H2O + NADP + 3,4-Didehydroadipyl-CoA semialdehyde <=> NADPH + 2 H+ + 3,4-Didehydroadipyl-CoA (rxn16398; gapfilling)
2 H2O + 2,3-Dihydro-2,3-dihydroxybenzoyl-CoA <=> Formate + H+ + 3,4-Didehydroadipyl-CoA semialdehyde (rxn16400; gapfilling)
NAD + 2 Glutathione amide <=> NADH + H+ + Glutathione amide disulfide (rxn16405; gapfilling)
H2O2 + 2 Glutathione amide => 2 H2O + Glutathione amide disulfide (rxn16407; gapfilling)
H2O + 4'-O-Demethylrebeccamycin <=> beta-D-Glucose + Dichloroarcyriaflavin A (rxn16412; gapfilling)
S-Adenosyl-L-methionine + 4'-O-Demethylrebeccamycin <=> S-Adenosyl-homocysteine + H+ + Rebeccamycin (rxn16413; gapfilling)
O2 + Dinoflagellate luciferin => H2O + hn + Oxidized dinoflagellate luciferin (rxn16415; gapfilling)
NADH + O2 + H+ + Pyrrole-2-carboxylate => H2O + NAD + 5-Hydroxypyrrole-2-carboxylate (rxn16429; gapfilling)
ATP + CoA + 3-Hydroxybenzoate => PPi + AMP + 3-Hydroxybenzoyl-CoA (rxn16432; gapfilling)
O2 + all-trans-8'-Apo-beta-carotenal => Retinal + (2E,4E,6E)-2,6-Dimethylocta-2,4,6-trienedial (rxn16443; gapfilling)
NADPH + O2 + H+ + Pratensein => 2 H2O + NADP + 5-Hydroxypseudobaptigenin (rxn16444; gapfilling)
2 S-Adenosyl-L-methionine + Tricetin <=> 2 S-Adenosyl-homocysteine + 2 H+ + Tricin (rxn16453; gapfilling)
S-Adenosyl-L-methionine + Tricetin <=> S-Adenosyl-homocysteine + H+ + 3'-O-Methyltricetin (rxn16454; gapfilling)
Phosphate + beta-D-Galactosyl-(1->4)-L-rhamnose => D-Galactose 1-phosphate + L-Rhamnose (rxn16474; gapfilling)
Phosphate + beta-D-Galactosyl-(1->4)-L-rhamnose => D-Galactose 1-phosphate + beta-L-Rhamnose (rxn16475; gapfilling)
Phosphate + beta-D-Galactosyl-(1->4)-L-rhamnose => D-Galactose 1-phosphate + alpha-L-Rhamnose (rxn16476; gapfilling)
H2O + Fluoroacetyl-CoA => CoA + H+ + HFA (rxn16487; gapfilling)
H2O + 1,2-Diacyl-sn-glycerol 3-diphosphate => Phosphate + 2 H+ + 1,2-diacyl-sn-glycerol 3-phosphate (rxn16488; gapfilling)
H2O + H+ + N-Acyl-L-homoserine lactone => Carboxylic acid + L-Homoserine lactone (rxn16489; gapfilling)
H2O + (R)-Piperazine-2-carboxamide => NH3 + (R)-Piperazine-2-carboxylic acid (rxn16490; gapfilling)
H2O + beta-Alaninamide => NH3 + beta-Alanine (rxn16491; gapfilling)
H2O + (S)-Piperazine-2-carboxamide => NH3 + (S)-Piperazine-2-carboxylic acid (rxn16492; gapfilling)
H2O + L-Prolinamide => NH3 + L-Proline (rxn16493; gapfilling)
streptothricin F acid => H2O + Streptothricin F (rxn16500; gapfilling)
H2O + H+ + 5-Nitroanthranilate <=> NH3 + 5-Nitrosalicylate (rxn16504; gapfilling)
NAD + Reduced flavin <=> NADH + 2 H+ + Flavin (rxn16505; gapfilling)
2 H2O + Fumonisin B1 => 2 H+ + 2 tricarballylate + Aminopentol (rxn16519; gapfilling)
3 S-Adenosyl-L-methionine + Tricetin <=> 3 S-Adenosyl-homocysteine + 3 H+ + 3',4',5'-O-Trimethyltricetin (rxn16523; gapfilling)
H2O + (S)-Piperidine-2-carboxamide => NH3 + L-Pipecolate (rxn16524; gapfilling)
threo-3-Hydroxy-D-aspartate => NH3 + Oxaloacetate (rxn16527; gapfilling)
(R)-3-Hydroxyacyl-CoA <=> H2O + trans-2-Enoyl-CoA (rxn16544; gapfilling)
9(S)-HPOD <=> H2O + Colneleate (rxn16545; gapfilling)
D-5-Monosubstituted hydantoin <=> L-5-Monosubstituted hydantoin (rxn16550; gapfilling)
threo-3-Hydroxy-D-aspartate <=> Glycine + Glyoxalate (rxn16563; gapfilling)
D-erythro-3-Hydroxyaspartate <=> Glycine + Glyoxalate (rxn16564; gapfilling)
H2O + Peptideglycan(N-acetyl-D-glucosamine) <=> Acetate + Peptidoglycan-D-glucosamine (rxn16567; gapfilling)
H2O + trans-Permethrin <=> H+ + (3-Phenoxyphenyl)methanol + (1S,3R)-3-(2,2-Dichloroethenyl)-2,2-dimethylcyclopropanecarboxylate (rxn16572; gapfilling)
ATP + Hygromycin B => ADP + H+ + 4-O-Phosphohygromycin B (rxn16577; gapfilling)
S-Adenosyl-L-methionine + Demethylmenaquinol => S-Adenosyl-homocysteine + H+ + Menaquinol (rxn16584; gapfilling)
S-Adenosyl-L-methionine + 2-Methoxy-6-all-trans-polyprenyl-1,4-benzoquinol => S-Adenosyl-homocysteine + H+ + 6-Methoxy-3-methyl-2-all-trans-polyprenyl-1,4-benzoquinol (rxn16585; gapfilling)
CMP-KDO + kdo2-lipid iva => CMP + H+ + alpha-Kdo-(2->8)-alpha-Kdo-(2->4)-alpha-Kdo-(2->6)-lipid IVA (rxn16607; gapfilling)
1,1'-Dihydroxy-1,1',2,2'-tetrahydrolycopene <=> H2O + Rhodopin (rxn16632; gapfilling)
H+ + Pyrrole-2-carboxylate => CO2 + Pyrrole (rxn16636; gapfilling)
H2O + Pyrrole-2-carboxylate => H2CO3 + Pyrrole (rxn16637; gapfilling)
NADP + Raucaffrinoline <=> NADPH + H+ + Perakine (rxn16647; gapfilling)
O2 + Prosolanapyrone II => H2O2 + Prosolanapyrone III (rxn16648; gapfilling)
NADPH + O2 + H+ + Pentalenene => H2O + NADP + Pentalen-13-ol (rxn16653; gapfilling)
NADPH + O2 + 2 H+ + 1-Hydroxy-2-naphthoate => H2O + NADP + CO2 + 1,2-Naphthalenediol (rxn16659; gapfilling)
2 S-Adenosyl-L-methionine + dTDP-3-amino-3,6-dideoxy-alpha-D-galactopyranose => 2 S-Adenosyl-homocysteine + 2 H+ + dTDP-3-dimethylamino-3,6-dideoxy-alpha-D-galactopyranose (rxn16662; gapfilling)
S-Adenosyl-L-methionine + Mycinamicin VI <=> S-Adenosyl-homocysteine + H+ + Mycinamicin III (rxn16663; gapfilling)
H2O + Retinyl ester <=> Fatty acid + 13-cis-Retinol (rxn16667; gapfilling)
H2O + 8-Oxo-dGTP => PPi + 8-Oxo-dGMP (rxn16673; gapfilling)
H2O + 2-Hydroxy-dATP => PPi + H+ + 2-Hydroxy-dAMP (rxn16674; gapfilling)
NADPH + O2 + H+ + 9beta-Pimara-7,15-diene => H2O + NADP + 9beta-Pimara-7,15-dien-19-ol (rxn16703; gapfilling)
NADPH + O2 + H+ + Taxusin => H2O + NADP + 7beta-Hydroxytaxusin (rxn16709; gapfilling)
S-Adenosyl-L-methionine + 3-Methoxy-4',5-dihydroxy-trans-stilbene <=> S-Adenosyl-homocysteine + H+ + Pterostilbene (rxn16711; gapfilling)
H2O + H+ + 8-Oxoguanine => NH3 + Urate (rxn16715; gapfilling)
H2O + 8-Oxo-dGDP => Phosphate + 8-Oxo-dGMP (rxn16716; gapfilling)
H2O + P1,P6-Bis(5'-adenosyl)hexaphosphate => 2 ATP + 2 H+ (rxn16718; gapfilling)
H2O + P1,P6-Bis(5'-adenosyl)hexaphosphate <=> AMP + 2 H+ + Adenosine 5'-pentaphosphate (rxn16719; gapfilling)
H2O + Bis(5'-adenosyl) pentaphosphate => AMP + 2 H+ + Adenosine tetraphosphate (rxn16720; gapfilling)
NADP + (S)-Benzoin <=> NADPH + H+ + Benzil (rxn16772; gapfilling)
NADP + (R)-Benzoin <=> NADPH + H+ + Benzil (rxn16773; gapfilling)
Phosphate + 4-O-beta-D-Mannopyranosyl-D-glucopyranose => D-Glucose + D-Mannose1-phosphate (rxn16786; gapfilling)
Phosphate + 4-O-beta-D-Mannopyranosyl-D-glucopyranose => beta-D-Glucose + D-Mannose1-phosphate (rxn16787; gapfilling)
Phosphate + 4-O-beta-D-Mannopyranosyl-D-glucopyranose => D-Mannose1-phosphate + alpha-D-Glucose (rxn16788; gapfilling)
H2O + H+ + (Z)-3-Ureidoacrylate peracid => CO2 + NH3 + (Z)-3-Peroxyaminoacrylate (rxn16795; gapfilling)
H+ + Ethylmalonyl-CoA => CO2 + Butyryl-CoA (rxn16805; gapfilling)
H2O + (2Z,4Z)-2-Hydroxyhexa-2,4-dienoate => 4-Hydroxy-2-oxohexanoate (rxn16807; gapfilling)
NADP + L-threo-7,8-Dihydrobiopterin <=> NADPH + H+ + Sepiapterin (rxn16835; gapfilling)
2 NADP + L-threo-Tetrahydrobiopterin <=> 2 NADPH + 2 H+ + 6-Pyruvoyltetrahydropterin (rxn16836; gapfilling)